cyclo(L-leucyl-L-leucyl) synthase
EC 2.3.2.22
Class: Transferases > Acyltransferases > Aminoacyltransferases
Systematic name: L-leucyl-tRNALeu:L-leucyl-tRNALeu leucyltransferase (cyclizing)
Also called: YvmC; cLL synthase; cyclodileucine synthase

Reaction
  2 L-leucyl-tRNALeu = 2 tRNALeu + cyclo(L-leucyl-L-leucyl)

Reactions in KEGG
  2 L-Leucyl-tRNA <=> 2 tRNA(Leu) + Cyclo(L-leucyl-L-leucyl) (R10336)

Substrates
  L-leucyl-tRNA(Leu)

Products
  tRNA(Leu); cyclo(L-leucyl-L-leucyl)

Comment
  The reaction proceeds following a ping-pong mechanism forming a covalent intermediate between an active site serine and the first L-leucine residue [2]. The proteins from bacteria of the genus Bacillus also form small amounts of cyclo(L-phenylalanyl-L-leucyl) and cyclo(L-leucyl-L-methionyl) [1].

Orthologs
  cyclo(L-leucyl-L-leucyl) synthase (yvmC, K17485)

History
  EC 2.3.2.22 created 2013

References
  Gondry M et al. Cyclodipeptide synthases are a family of tRNA-dependent peptide bond-forming enzymes. Nat Chem Biol 5:414-20 (2009) PMID:19430487
  Bonnefond L et al. Structural basis for nonribosomal peptide synthesis by an aminoacyl-tRNA synthetase paralog. Proc Natl Acad Sci U S A 108:3912-7 (2011) PMID:21325056
